(GlcNAc)3 (LFuc)1 (Man)3
KEGG glycan G00578

Properties
Mass: 1260.2
Composition: (GlcNAc)3 (LFuc)1 (Man)3

Cross-references
CCSD
:
2773
5904
5905
5941
6453
6454
6455
6456
18508
31155
32278
37284
38548
42852
44668
GlyTouCan:
G14576KZ
JCGGDB:
JCGG-STR008157
